beta-D-Fucose (cpd01421) in ModelSEED biochemistry

formula C6H12O5, charge 0, mass 164.0; SMILES C[C@H]1O[C@@H](O)[C@H](O)[C@@H](O)[C@H]1O; InChIKey SHZGCJCMOBCMKK-FPRJBGLDSA-N

Synonyms: 6-deoxy-beta-D-galactopyranose; beta-D-Fuc; beta-D-fucopyranose

KEGG C02095; MetaCyc CPD-13293

Formed in:
- H+ [outside] + beta-D-Fucose [outside] <=> H+ [inside] + beta-D-Fucose [inside] (rxn13126)
- H2O + Beta-D-fucosides <=> beta-D-Fucose + RH (rxn17961, EC 3.2.1.38)
- H2O [inside] + ATP [inside] + beta-D-Fucose [outside] => ADP [inside] + Phosphate [inside] + H+ [inside] + beta-D-Fucose [inside] (rxn18406, EC 3.6.3.17)
- H2O + Beta-D-fucosides <=> Alcohol + beta-D-Fucose (rxn40644, EC 3.2.1.38)